parthenolide
Rattus norvegicus, Comparative Toxicogenomics Database, MeSH C002669

Interactions in context:
- parthenolide inhibits the reaction [Paclitaxel results in decreased expression of AMH mRNA] (PMID 37949423)
- parthenolide inhibits the reaction [Palmitic Acid results in increased expression of CASP3 mRNA] (PMID 30259999)
- parthenolide inhibits the reaction [Paclitaxel results in decreased activity of CAT protein] (PMID 37949423)
- parthenolide inhibits the reaction [Paclitaxel results in decreased expression of CAT mRNA] (PMID 37949423)
- parthenolide inhibits the reaction [Phenylephrine results in increased expression of CCL2 mRNA] (PMID 15728586)
- parthenolide inhibits the reaction [Paclitaxel results in decreased expression of DAZL mRNA] (PMID 37949423)
- parthenolide inhibits the reaction [Paclitaxel results in decreased expression of GPX2 mRNA] (PMID 37949423)
- parthenolide inhibits the reaction [Paclitaxel results in decreased activity of GSR protein] (PMID 37949423)
- parthenolide inhibits the reaction [Paclitaxel results in decreased expression of GSR mRNA] (PMID 37949423)
- parthenolide inhibits the reaction [Paclitaxel results in decreased expression of GSTA5 mRNA] (PMID 37949423)
- parthenolide inhibits the reaction [Palmitic Acid results in increased expression of IL6 mRNA] (PMID 30259999)
- parthenolide inhibits the reaction [Palmitic Acid results in increased expression of MAPK8 mRNA] (PMID 30259999)
- parthenolide inhibits the reaction [Palmitic Acid results in increased expression of NFKB1 mRNA] (PMID 30259999)
- parthenolide inhibits the reaction [Palmitic Acid results in increased expression of NLRP3 mRNA] (PMID 30259999)
- parthenolide inhibits the reaction [Paclitaxel results in increased expression of NOS2 protein] (PMID 37949423)
- parthenolide inhibits the reaction [Palmitic Acid results in increased expression of NOS2 mRNA] (PMID 30259999)
- parthenolide inhibits the reaction [Phenylephrine results in decreased expression of PDK4 mRNA] (PMID 15728586)
- parthenolide inhibits the reaction [Cyclophosphamide results in increased expression of PTGS2 protein] (PMID 19303104)
- parthenolide inhibits the reaction [Cyclophosphamide results in increased expression of RELA protein modified form] (PMID 19303104)
- parthenolide inhibits the reaction [Paclitaxel results in decreased expression of SOD1 mRNA] (PMID 37949423)
- parthenolide inhibits the reaction [Palmitic Acid results in increased expression of TNF mRNA] (PMID 30259999)

Effects on cell and tissue processes:
- ferrostatin-1 inhibits the reaction [parthenolide results in decreased cell population proliferation], in Hepatocytes, Cell Line, Tumor (PMID 36591540)
- parthenolide results in decreased cell population proliferation, in Hepatocytes, Cell Line, Tumor (PMID 36591540)
- Acetylcysteine inhibits the reaction [parthenolide results in decreased cellular metabolic process], in Hepatocytes, Cell Line, Tumor (PMID 36591540)
- parthenolide results in decreased cellular metabolic process, in Hepatocytes, Cell Line, Tumor (PMID 36591540)
- parthenolide results in decreased cellular respiration, in Hepatocytes, Cell Line, Tumor, Mitochondria (PMID 36591540)
- parthenolide inhibits the reaction [[Paclitaxel results in increased detection of oxidative stress] which results in decreased abundance of Glutathione], in Testis (PMID 37949423)
- parthenolide inhibits the reaction [[Paclitaxel results in increased detection of oxidative stress] which results in increased abundance of 8-Hydroxy-2'-Deoxyguanosine], in Testis (PMID 37949423)
- parthenolide inhibits the reaction [[Paclitaxel results in increased detection of oxidative stress] which results in increased abundance of Malondialdehyde], in Testis (PMID 37949423)
- parthenolide inhibits the reaction [Paclitaxel results in decreased glutathione peroxidase activity], in Testis (PMID 37949423)
- parthenolide inhibits the reaction [Paclitaxel results in decreased glutathione transferase activity], in Testis (PMID 37949423)
- parthenolide inhibits the reaction [Paclitaxel results in decreased superoxide dismutase activity], in Testis (PMID 37949423)
